D-alanine biosynthesis in Shigella dysenteriae

Class: Amino-acid biosynthesis

Sub-pathway: D-alanine from L-alanine
Step 1 of 1: Alanine racemase, biosynthetic, gene alr, UniProt Q932V0, EC 5.1.1.1
  L-alanine = D-alanine [RHEA:20249]
  Cofactors: pyridoxal 5'-phosphate
  Function: Catalyzes the interconversion of L-alanine and D-alanine.
